MMP27 protein (gene MMP27, UniProt A5PJJ3, BMDBP02305)

Organism: Bos taurus
Type: enzyme
General function: Involved in calcium ion binding

Associated metabolites:
Calcium; Zinc